Drug group: Baloxavir
KEGG drug group DG02962

Class:
  Antiviral
  DG03029  Anti-influenza virus agent

Members:
  D11278  Baloxavir (USAN)
  D11021  Baloxavir marboxil (JAN/USAN/INN)  <JP/US>
